Gzma: innate immunity interactions
Curated in InnateDB. Organism: Mus musculus.

- Cleavage reaction involving COL4A2 and Gzma (protein cleavage; Gzma as enzyme, COL4A2 as enzyme target). protease assay, PMID 2045125; enzymatic study, PMID 2045125
- Cleavage reaction involving IL1B and Gzma (protein cleavage; Gzma as enzyme, IL1B as enzyme target). protease assay, PMID 7722467
- Ncl interacts with Gzma (physical association). far western blotting, PMID 1860869